A lipid-related gene of Homo sapiens (LIPID MAPS Proteome Database).

EC Number: 3.2.1.22
Summary: This gene encodes a homodimeric glycoprotein that hydrolyses the terminal alpha-galactosyl moieties from glycolipids and glycoproteins. This enzyme predominantly hydrolyzes ceramide trihexoside, and it can catalyze the hydrolysis of melibiose into galactose and glucose. A variety of mutations in this gene affect the synthesis, processing, and stability of this enzyme, which causes Fabry disease, a rare lysosomal storage disorder that results from a failure to catabolize alpha-D-galactosyl glycolipid moieties. [provided by RefSeq, Jul 2008]
Catalytic Activity: Hydrolysis of terminal, non-reducing alpha-D- galactose residues in alpha-D-galactosides, including galactose oligosaccharides, galactomannans and galactolipids.
Disease: Fabry disease (FD) [MIM
Similarity: Belongs to the glycosyl hydrolase 27 family.
Subcellular Location: Lysosome.
Subunit: Homodimer.
KEGG pathways: Glycosphingolipid biosynthesis - globo series; Lysosome; Sphingolipid metabolism
Reactome pathways: Glycosphingolipid metabolism
GO function: alpha-galactosidase activity (IDA); catalytic activity (IDA); galactoside binding (IEA); hydrolase activity (TAS); protein homodimerization activity (IDA); raffinose alpha-galactosidase activity (IEA); receptor binding (IDA)
GO process: glycoside catabolic process (IBA); glycosphingolipid catabolic process (TAS); glycosphingolipid metabolic process (TAS); glycosylceramide catabolic process (ISS); negative regulation of nitric oxide biosynthetic process (ISS); negative regulation of nitric-oxide synthase activity (ISS); oligosaccharide metabolic process (IDA); small molecule metabolic process (TAS); sphingolipid metabolic process (TAS)
GO component: Golgi apparatus (IMP); cytoplasm (IMP); extracellular region (IDA); extracellular vesicular exosome (IDA); lysosomal lumen (TAS); lysosome (IMP)
Domains: Aldolase-type TIM barrel; Glycoside hydrolase superfamily; Glycoside hydrolase, clan GH-D; Glycoside hydrolase, family 27; Glycosyl hydrolase, family 13, all-beta

Together, these records describe GLA, galactosidase, alpha (Homo sapiens).